TGFb3 mouse PMID:32913205
GO-CAM causal activity model. Organism: Mus musculus.
Gene products: Tgfb3

Activities:
1. activity of Tgfb3 [PMID 32913205]
   is causally upstream of or within primary palate development [PMID 32913205]

2. activity of Tgfb3 [PMID 32913205]
   is causally upstream of or within transforming growth factor beta receptor signaling pathway [PMID 32913205]

3. activity of Tgfb3 [PMID 32913205]
   is causally upstream of or within gene expression [PMID 32913205]